thiamine phosphate synthase (Thiamine-phosphate synthase, thiE, UniProt A6V0D3)

Organism: Pseudomonas paraeruginosa PA7
EC: 2.5.1.3

Reactions catalysed
4-amino-2-methyl-5-diphosphomethylpyrimidine + 2-((2R,5Z)-2-Carboxy-4-methylthiazol-5(2H)-ylidene)ethyl phosphate + Hydrogen Ion => Carbon dioxide + Pyrophosphate + Thiamine monophosphate

Function
Condenses 4-methyl-5-(beta-hydroxyethyl)thiazole monophosphate (THZ-P) and 2-methyl-4-amino-5-hydroxymethyl pyrimidine pyrophosphate (HMP-PP) to form thiamine monophosphate (TMP).